Pathway figure: The Wnt signaling pathway that determines stem cell self-renewal
Paper: Modeling the Role of Wnt Signaling in Human and Drosophila Stem Cells. Prameet Kaur, et al. Genes (Basel). 2018 Feb;9(2):101. PMC5852597, F1
Possible Drosophila melanogaster genes, matched automatically to the figure's text: dv, Apc, Tcp
Possible Homo sapiens genes, matched automatically to the figure's text: RNF43, LGR5, ZNRF3, APC, TCF3, LCAT
Possible Mus musculus genes, matched automatically to the figure's text: Rnf43, Lgr5, Znrf3, Apc, Tcf3, Lcat

Caption: Schematic of the Wnt signaling pathway that determines stem cell self-renewal. (A) Leucine-rich repeat-containing G-protein coupled receptor 5 (LGR5) binds to R-spondin proteins, which in turn prevents the endocytosis of Wnt/Receptor complexes through ring finger 43 (RNF43)/E3 ubiquitin ligase zinc and ring finger 3 (ZNRF3)-mediated membrane clearance. This maintains the Wnt-bound receptor complex (Wnt/Frizzled/ LDL receptor related protein (LRP)) at the plasma membrane, nucleating activation complexes and inhibiting β-Catenin degradation enhancing Wnt signaling; (B) In the absence of Wnt protein, β-Catenin is degraded and transcription factor 3 (TCF3)-mediated repression of POU domain, class 5, transcription factor 1 (OCT4), sex determining region Y (SRY) transcription factor SOX-2 (SOX2), and Nanog homeobox (NANOG) target genes prevents self-renewal. (C) Stabilized β-Catenin upon the activation of Wnt signaling suppresses TCF3-mediated repression of OCT4, SOX2, and NANOG target genes to mediate signaling for self-renewal. Dvl: Dishevelled; APC: Adenomatosis polyposis coli; Ckl: Casein kinase 1; βCat: β-Catenin; βTrCP: β-transducin repeat containing E3 ubiquitin protein ligase; Ub: Ubiquitination.
